Organism: Homo sapiens
Source: OmniPath curated transcription factor targets

Targets, with the resources that list them (1):
- HSPA4 (heat shock protein family A (Hsp70) member 4): CollecTRI, TRRUST; PMID 9710587

Transcription factor: CREG1 (cellular repressor of E1A stimulated genes 1)
